EC 1.1.1.206: tropinone reductase I (BRENDA) (part 2 of 3)

Specific activity:
- activity of 16 different mutants; Datura stramonium [Nakajima 1994]
- alkaloid spectrum in wild-type and transformed root cultures, overview; Atropa belladonna [Richter 2005]
- 0.316 µmol/min/mg (crude extract); Pseudomonas sp. [Bartholomew 1995]
- 0.6 µmol/min/mg (tropinone); Hyoscyamus albus [Hashimoto 1992]
- 1.2 µmol/min/mg (tropinone); Hyoscyamus bohemicus, Atropa acuminata [Hashimoto 1992]
- 10.2 µmol/min/mg (tropinone); Hyoscyamus pusillus [Hashimoto 1992]
- 10.8 µmol/min/mg (tropinone); Hyoscyamus muticus [Hashimoto 1992]
- 15 µmol/min/mg (tropinone, strain Hn11); Hyoscyamus niger [Hashimoto 1992]
- 3 µmol/min/mg (tropinone); Physochlaina orientalis [Hashimoto 1992]
- 30 µmol/min/mg (tropinone); Duboisia leichhardtii, Duboisia hopwoodii [Hashimoto 1992]
- 45 µmol/min/mg (tropinone); Datura stramonium [Hashimoto 1992]
- 54 µmol/min/mg (tropinone); Physalis edulis [Hashimoto 1992]
- 63.82 µmol/min/mg (purified enzyme); Pseudomonas sp. [Bartholomew 1995]
- 66 µmol/min/mg (tropinone); Physalis philadelphica [Hashimoto 1992]
- 7.5 µmol/min/mg (tropinone); Atropa belladonna, Hyoscyamus canariensis [Hashimoto 1992]
- 7.5 µmol/min/mg (tropinone, strain Hn); Hyoscyamus niger [Hashimoto 1992]

Function:
- a three dimensional model is prepared by taking Datura stramonium TR-II, PDB ID 1ipf, as template, structure comparison, overview; Withania coagulans [Kushwaha 2013a]
- enzyme three-dimensional structure modelling; Withania somnifera [Kushwaha 2013b]
- enzyme three-dimensional structure molecular modeling, overview; Brugmansia arborea [Qiang 2016]
- superimposition of three-dimensional models of tropinone reductases,overview; Withania coagulans [Kushwaha 2013a]
- three-dimensional enzyme structure comparisons, overview; Dendrobium nobile [Cheng 2013]
- three-dimensional structure modelling of DnTR1, overview. DnTR1 also contains the sequence pattern G-X3-G-X-G in the cofactor binding motif and active site motif (S-N-K). The positive and negative charges on the binding pockets surface of DsTRI are due to His112. The three catalytic residues are Ser158, Tyr171, and Lys175 in DsTRI; Dendrobium nobile [Chen 2013]
- evolution (enzyme TRI belongs to the family of short chain dehydrogenases/reductases (SDRs) that catalyse NAD(P)(H)-dependent redox reactions); Brugmansia arborea, Datura stramonium [Qiang 2016]
- evolution (molecular evolution of WsTR-I, overview); Withania somnifera [Kushwaha 2013b]
- evolution (the enzyme belongs to the short chain dehydrogenase/reductase (SDR) superfamily that is composed of a group of NAD(P)H-dependent oxidoreductases that typically consist of 250-350 amino acids. Tropinone reductases (TRs) are a group of the SDR superfamily, that use the NADPH as coenzyme to reduce tropinone DnTR1 also contains the sequence pattern G-X3-G-X-G in the cofactor binding motif and active site motif (S-N-K)); Dendrobium nobile [Chen 2013]
- evolution (tropinone reductase TR-I belongs to the short chain dehydrogenase/reductase family, SDR, of enzymes and has a YSASK as the signature YXXXK motif of SDRs, catalytic tetrade comprises N, S, Y, and K residues, overview); Withania coagulans [Kushwaha 2013a]
- evolution (tropinone reductases (TRs) are small proteins belonging to the SDR (short chain dehydrogenase/reductase) family of enzymes. The enzyme's sequence contains the signature YXXXK motif of SDRs. Residues His112, Ala160, Val168, Ile223 and Phe226 are conserved in the TRs, and conserved at corresponding positions in WcTR-I, and involved in stereospecificity of the respective TR-Is. Tropane alkaloids might have evolved independently in plants, at least in Solanaceae and Erythroxylaceae); Withania coagulans [Kushwaha 2013a]
- evolution both PtTRI and PtTRII have a conserved NADPH-binding site with a typical sequence characterized by the GXXXGXG motif. There are also two conserved domains in the amino acid sequence: the NNAG domain that is unique to the short-chain dehydrogenase family and the S-Y-K structure which is unique to TRs; Przewalskia tangutica [Wu 2019]
- malfunction (effects of overexpression of putrescine N-methyltransferase (EC 2.1.1.53, Pmt) and hyoscyamine 6beta-hydroxylase (EC 1.14.11.11, H6h) in Hyoscyamus senecionis plants on TRI and TRII enzyme expression rates, plant growth rates, and alkaloids content, overview); Hyoscyamus muticus, Hyoscyamus senecionis [Dehghan 2017]
- metabolism (enzymes TR-I and TR-II catalyze the conversion of tropinone into tropane alcohols (tropine and pseudotropine, respectively). The steps are intermediary enroute to biosynthesis of tropane esters of medicinal importance, hyoscyamine/scopolamine, and calystegins, respectively. The enzyme has a wide substrate specificity but does not cover the substrates of other plant SDR enzymes related to menthol metabolism. The leaf tissue expression of the enzyme with these catalytic features suggests physiologically much prodigal rate of operation of the tropane alkaloid pathway in the leaf tissue itself); Withania coagulans [Kushwaha 2013a]
- metabolism (the enzyme catalyzes a step intermediary enroute to biosynthesis of tropane esters of medicinal importance, i.e. hyoscyamine/scopolamine); Withania coagulans [Kushwaha 2013a]
- metabolism (the enzyme catalyzes the NADPH-dependent tropinone to tropine conversion step in tropane metabolism, metabolic pathway of tropane alkaloid biosynthesis, overview); Withania somnifera [Kushwaha 2013b]
- metabolism (tropinone reductase II is part of biosynthesis of calystegines, overview. Hyoscyamine is the main tropane alkaloid of the leaf and root of Hyoscyamus muticus. Higher amounts of littorine as an intermediate compound in the pathway, and 3'-hydroxylittorine are accumulated in roots than in other organs); Hyoscyamus muticus [Dehghan 2013]
- metabolism (tropinone reductase II is part of biosynthesis of calystegines, overview. Scopolamine is the main tropane alkaloid compound in Hyoscyamus senecionis leaves. Higher amounts of littorine as an intermediate compound in the pathway, and 3'-hydroxylittorine are accumulated in roots than in other organs); Hyoscyamus senecionis [Dehghan 2013]
- metabolism (tropinone reductases form a branch point in the pathway leading to tropine (TRI) and to pseudotropine (TRII) during the tropane alkaloid biosynthesis, overview. Enzyme TRI is involved in the formation of tropine, the preproduct of hyoscyamine, whereas enzyme TRII, EC 1.1.1.236, is responsible for the generation of pseudotropine); Dendrobium nobile [Chen 2013]
- metabolism (two tropinone reductases (TRs) constitute an important branch point in the tropanalkaloid biosynthetic pathway. Tropinone reductase I or tropine-forming reductase, EC 1.1.1.206, reduces tropinone to tropine during tropanalkaloid biosynthesis, whereas tropinone reductase II, EC 1.1.1.236, reduces tropinone to pseudotropine, diverging metabolic flux to nortropane calystegine A3. TRI activity controls metabolic flux towards hyoscyamine and downstream tropanalkaloids' biosynthesis); Brugmansia arborea, Datura stramonium [Qiang 2016]
- metabolism two tropinone reductases (TRs) with a similar amino acid sequence constitute a branching point in TA metabolism. Both catalyze the stereospecific reduction of the 3-carbonyl group of tropinone to hydroxyl groups (tropine) with different stereospecific configurations. Tropinone reductase I (TRI, EC 1.1.1.206) reduces the ketone to the alcohol in the tropine ring to give products such as hyoscyamine and scopolamine, whereas pseudotropine reductase II (TRII) reduces tropinone to pseudotropine to give products of opposite configuration, such as the ones participating in the biosynthesis of nortropane alkaloids including calystegines. TRI and TRII compete for the same substrate tropinone. TRI plays an important role in tropane alkaloids biosynthesis; Przewalskia tangutica [Wu 2019]
- physiological function (DnTR1 regulation may be involved in a jasmonate-dependent pathway); Dendrobium nobile [Chen 2013]
- physiological function (in TRI-overexpressing root cultures, the hyoscyamine contents are 1.7- to 2.9fold higher than those in control); Anisodus luridus [Zhao 2017]
- physiological function (physiological role of tropinone reductase enzyme in tropane alkaloid biosynthesis in aerial tissues of the plant. The metabolic step of tropine formation may be regulated by, besides through the transcript and protein levels, the tissue concentration of tropinone); Withania somnifera [Kushwaha 2013b]
- physiological function (tropine forming tropinone reductase (TRI) catalyzes a tropinone reduction competing with TRII, EC 1.1.1.236. Tropine formation is essential in the course of the biosynthesis of the medicinal tropine alkaloids atropine and scopolamine that are not found in potato); Solanum tuberosum [Kuester 2017]

Expression:
- salicylic acid and sodium nitroprusside treatments do not affect the enzyme expression; Dendrobium nobile [Chen 2013]
- up-regulated (the enzyme expression is upregulated by methyl jasmonate, but not by salicylate and NO); Dendrobium nobile [Cheng 2013]
- up-regulated (the enzyme-encoding TR-I gene expression is upregulated on exposure to signal molecules, i.e. methyl jasmonate and salicylic acid, and on mechanical injury/wounding); Withania somnifera [Kushwaha 2013b]
- up-regulated (the expression of DnTR1 mRNA is enhanced 9.5times by treatment of methyl jasmonate after 24 h, expression profile of DnTR1); Dendrobium nobile [Chen 2013]

Source tissue:
- DnTR1 may be ubiquitously expressed in all tissues, expression profile of DnTR1; Dendrobium nobile [Chen 2013]
- enzyme BaTRI is expressed in all examined organs but is most abundant in secondary roots; Brugmansia arborea [Qiang 2016]
- enzyme activity and tropine/tropinone contents during different developmental stages, overview; Withania somnifera [Kushwaha 2013b]
- berry (low enzyme level, all developmental stages); Withania somnifera [Kushwaha 2013b]
- hairy root; Hyoscyamus muticus, Hyoscyamus senecionis [Dehghan 2017]
- leaf; Datura stramonium, Withania coagulans, Dendrobium nobile, Brugmansia arborea, Przewalskia tangutica, Hyoscyamus muticus, Hyoscyamus senecionis [Hashimoto 1992, Kushwaha 2013a, Cheng 2013, Chen 2013, Qiang 2016, Wu 2019, Dehghan 2017]
- leaf (hyoscyamine is the main tropane alkaloid of the leaf and root of Hyoscyamus muticus); Hyoscyamus muticus [Dehghan 2013]
- leaf (low enzyme level, all developmental stages); Withania somnifera [Kushwaha 2013b]
- leaf (scopolamine is the main tropane alkaloid compound in Hyoscyamus senecionis leaves); Hyoscyamus senecionis [Dehghan 2013]
- leaf (transcript level of TRI is low); Anisodus acutangulus [Kai 2009]
- leaf (transcripts are most abundant in young leaf); Brugmansia arborea [Qiang 2019]
- leaf low expression level; Przewalskia tangutica [Wu 2019]
- root; Datura stramonium, Brugmansia sp., Atropa belladonna, Hyoscyamus niger, Dendrobium nobile, Brugmansia arborea, Przewalskia tangutica [Koelen 1982, Boswell 1999, Hashimoto 1992, Cheng 2013, Chen 2013, Qiang 2016, Wu 2019, Qiang 2019]
- root (hairy root); Anisodus acutangulus [Kai 2011]
- root (high enzyme level in bark, moderate in medulla); Withania somnifera [Kushwaha 2013b]
- root (hyoscyamine is the main tropane alkaloid of the leaf and root of Hyoscyamus muticus); Hyoscyamus muticus [Dehghan 2013]
- root (preferential expression in root); Anisodus luridus [Zhao 2017]
- root (tissue culture); Atropa belladonna [Richter 2005]
- root (transcript level of TRI is low); Anisodus acutangulus [Kai 2009]
- root high expression level; Przewalskia tangutica [Wu 2019]
- shoot (high enzyme level); Withania somnifera [Kushwaha 2013b]
- stem; Dendrobium nobile, Brugmansia arborea, Przewalskia tangutica [Cheng 2013, Chen 2013, Qiang 2016, Wu 2019]
- stem (high enzyme level in bark, moderate in medulla); Withania somnifera [Kushwaha 2013b]
- stem (transcript level of TRI is low); Anisodus acutangulus [Kai 2009]
- stem low expression level; Przewalskia tangutica [Wu 2019]
- tissue profiling analysis of PtTRI, PtTRI is expressed in the roots but less in leaves; Przewalskia tangutica [Wu 2019]

Variants:
- enzyme suppression in potato plants by RNA interference (RNAi) and enzyme overexpression. The overexpression and gene knockdown of StTRI alters tropinone reduction in vivo, but has no influence on calystegine accumulation,in contrast to genetic manipulation of isozyme St-TRII, EC 1.1.1.236, phenotypes, calystegine analysis overview. Higher availability of tropinone, when StTRI gene expression is reduced, and enhanced formation of pseudotropine, that may result in a higher calystegine accumulation, are not evident; Solanum tuberosum [Kuester 2017]
- overexpression of tropinone reductases TRI and TRII, EC 1.1.1.236, from Datura stramonium alters alkaloid composition in Atropa belladonna root cultures, overview; Atropa belladonna, Datura stramonium [Richter 2005]
- peptide exchanges with tropinone reductase II; Datura stramonium [Nakajima 1994]
- various mutants: H112Y/A160S, A160S/V168E, V168E/H112Y, H112Y/A160S/V168E, I223L/F226L, H112Y/A160S/V168E/I223L/F226L, all mutants have different Km values for tropinone and NADPH; Datura stramonium [Nakajima 1999]
- A160S (higher Km for tropinone that wild type enzyme); Datura stramonium [Nakajima 1999]
- H112F (higher Km for tropinone that wild type enzyme); Datura stramonium [Nakajima 1999]
- H112Y (higher Km for tropinone that wild type enzyme); Datura stramonium [Nakajima 1999]
- V168E (lower Km for tropinone that wild type enzyme); Datura stramonium [Nakajima 1999]

Subunits:
- a three dimensional model is prepared by taking Datura stramonium TR-II, PDB ID 1ipf, as template, structure comparison, overview; Withania coagulans [Kushwaha 2013a]
- enzyme three-dimensional structure molecular modeling, overview; Brugmansia arborea [Qiang 2016]
- structure modelling and sequence comparison, overview; Cochlearia officinalis [Brock 2008]
- superimposition of three-dimensional models of tropinone reductases,overview; Withania coagulans [Kushwaha 2013a]
- the homodimer is the catalytically active form of the recombinant WsTR-I; Withania somnifera [Kushwaha 2013b]
- three-dimensional enzyme structure comparisons, overview; Dendrobium nobile [Cheng 2013]
- three-dimensional structure modelling of DnTR1, overview; Dendrobium nobile [Chen 2013]
- x * 29000, SDS-PAGE, recombinant protein; Anisodus luridus [Zhao 2017]
- x * 29000, recombinant enzyme, SDS-PAGE, x * 29700, about, sequence calculation; Brugmansia arborea [Qiang 2016]
- x * 29340, sequence calculation; Withania coagulans [Kushwaha 2013a]
- dimer (2 identical subunits, gel filtration); Pseudomonas sp. [Bartholomew 1995]
- dimer (two very similar subunits, crystallization); Datura stramonium [Nakajima 1998]
- homodimer (2 * 28000, recombinant enzyme, SDS-PAGE); Dendrobium nobile [Chen 2013]
- homodimer (2 * 60000, SDS-PAGE); Withania somnifera [Kushwaha 2013b]
- tetramer (4 * 30000, gel filtration); Hyoscyamus niger [Hashimoto 1992]
- x * 31200, calculated from sequence and SDS-PAGE; Przewalskia tangutica [Wu 2019]
- x * 31200, recombinant enzyme, SDS-PAGE; Przewalskia tangutica [Wu 2019]

Molecular weight:
- 115000 Da (gel filtration); Hyoscyamus niger [Hashimoto 1992]
- 28000 Da; Dendrobium nobile [Chen 2013]
- 28000 Da (SDS-PAGE); Pseudomonas sp. [Bartholomew 1995]
- 29000 Da; Brugmansia arborea [Qiang 2016]
- 29340 Da (x * 29340, sequence calculation); Withania coagulans [Kushwaha 2013a]
- 29460 Da (sequence analysis); Anisodus acutangulus [Kai 2009]
- 29700 Da; Brugmansia arborea [Qiang 2016]
- 30000 Da (SDS-PAGE); Hyoscyamus niger [Hashimoto 1992]
- 56000 Da (gel filtration); Datura stramonium [Koelen 1982]
- 58000 Da (gel filtration); Pseudomonas sp. [Bartholomew 1995]
- 60000 Da (2 * 60000, SDS-PAGE); Withania somnifera [Kushwaha 2013b]
- 60000 Da (gel filtration, recombinant enzyme); Dendrobium nobile [Chen 2013]

pH optimum:
- 6.1 (reduction reaction); Hyoscyamus niger [Draeger 2006]
- 6.1 (tropinone reduction, narrow pH-range); Hyoscyamus niger [Hashimoto 1992]
- 6.4 (reduction reaction); Datura stramonium [Draeger 2006]
- 6.6; Withania coagulans [Kushwaha 2013a]
- 6.6 (tropinone reduction); Withania coagulans [Kushwaha 2013a]
- 6.7; Withania somnifera [Kushwaha 2013b]
- 6.8 (tropinone reduction); Datura stramonium [Koelen 1982]
- 6.8-8 (tropinone reduction reaction); Brugmansia arborea, Datura stramonium [Qiang 2016]
- 7 (assay at); Atropa belladonna, Datura stramonium [Richter 2005]
- 7.6 (oxidation reaction); Hyoscyamus niger [Draeger 2006]
- 7.6 (tropine oxidation); Hyoscyamus niger [Hashimoto 1992]
- 8 (assay at); Dendrobium nobile [Chen 2013]
- 8 (tropinone reduction); Brugmansia arborea [Qiang 2019]
- 8 (tropinone reduction assay at); Dendrobium nobile [Cheng 2013]
- 9.5 (tropine oxidation); Datura stramonium [Koelen 1982]
- 9.6 (tropine oxidation); Brugmansia arborea [Qiang 2019]
- 9.6 (tropine oxidation reaction); Brugmansia arborea [Qiang 2016]
- 9.9 (oxidation reaction); Datura stramonium [Draeger 2006]
- 9.9 (tropine oxidation reaction); Datura stramonium [Qiang 2016]

pH range:
- narrow pH range in tropinone reduction; Withania coagulans [Kushwaha 2013a]
- 6.1-7 (narrow pH range); Withania coagulans [Kushwaha 2013a]

Temperature optimum:
- 25 °C (assay at); Dendrobium nobile [Cheng 2013, Chen 2013]
- 30 assay at; Przewalskia tangutica [Wu 2019]
- 30 °C (assay at); Atropa belladonna, Datura stramonium, Withania coagulans, Withania somnifera [Richter 2005, Kushwaha 2013a, Kushwaha 2013b]
- 60 °C; Datura stramonium [Koelen 1982]

pI:
- 5.79 (sequence calculation); Brugmansia arborea, Datura stramonium [Qiang 2016]
- 6.12 (sequence calculation); Withania coagulans [Kushwaha 2013a]
- 6.45 (sequence analysis); Anisodus acutangulus [Kai 2009]

pH stability:
- 6-10.5; Datura stramonium [Koelen 1982]

Thermal stability:
- 4 °C (loss of 65% activity after 60 hours in crude extracts); Pseudomonas sp. [Bartholomew 1995]
- 4 °C (loss of 90% activity of the purified enzyme after 10 hours, presence of 10% ethanol during the purification procedure); Pseudomonas sp. [Bartholomew 1995]
- 50 °C; Datura stramonium [Koelen 1982]
- 50 °C (purified recombinant enzyme, 30 min, over 92% of maximal activity remaining); Withania coagulans [Kushwaha 2013a]
- 50-60 °C (purified recombinant enzyme, retains about 75% of maximal catalytic activity at up to 50°C, 4.27% activity remaining on incubation at 60°C); Withania somnifera [Kushwaha 2013b]
- 50-80 °C (purified recombinant His-tagged enzyme, pH 6.6, 30 min, over 92% activity remaining at up to 50°C, 30% remaining at 60°C, 7% at 70°C, complete inactivation occurs at 80°C); Withania coagulans [Kushwaha 2013a]
- 60 °C (purified recombinant enzyme, 30 min, 30% of maximal activity remaining); Withania coagulans [Kushwaha 2013a]
- 60 °C (thermal denaturation within 10 min); Datura stramonium [Koelen 1982]
- 70 °C (purified recombinant enzyme, 30 min, 7% of maximal activity remaining); Withania coagulans [Kushwaha 2013a]
- 70 °C (thermal denaturation within 3.5 min); Datura stramonium [Koelen 1982]
- 75 °C (immediate thermal denaturation); Datura stramonium [Koelen 1982]
- 80 °C (purified recombinant enzyme, 30 min, inactivation); Withania coagulans [Kushwaha 2013a]

Storage:
- -18°C, 50% glycerol, 3 weeks; Datura stramonium [Koelen 1982]
- 4°C, 0.46 mg protein/ml, complete inactivation of enzyme activity over night; Datura stramonium [Koelen 1982]
- 4°C, 2.3 mg protein/ml, 2 days, complete inactivation of enzyme activity; Datura stramonium [Koelen 1982]
- 4°C, 23 mg protein/ml, 9 days, complete inactivation of enzyme activity; Datura stramonium [Koelen 1982]
- 4°C, NADPH, NADP+ and glycerol enhance stability; Hyoscyamus niger [Hashimoto 1992]

Crystal structure:
- hanging-drop vapor diffusion at 20°C; Datura stramonium [Nakajima 1998]

Cloning:
- cDNAs encoding two enzymes of tropane-alkaloid biosynthesis, tropinone reductase I and hyoscyamine-6beta-hydroxylase are simultaneously introduced into Nicotiana tabacum using particle bombardment and expressed under the control of the CaMV 35S promoter. The expression leads to the formation of unexpected substances, e.g. acetyltropine. Leaves of transgenic plants show in most cases higher nicotine content than leaves of control plants. In addition nicotine related compounds such as anatabine, nornicotine, bipyridine, anabasine, and myosmine are identified in transgenic tobacco lines and are below detection limit in wild-type plants; Hyoscyamus niger [Rocha 2002]
- expression in Escherichia coli; Anisodus luridus, Brugmansia arborea [Zhao 2017, Qiang 2019]
- gene DnTR1, sequence comparisons and unrooted phylogenetic tree, recombinant expression of His6-tagged enzyme in Escherichia coli strain BL21(DE3), realtime PCR enzyme expression analysis; Dendrobium nobile [Chen 2013]
- gene tr, DNA and amino acid sequence determination and analysis, sequence comparison; Cochlearia officinalis [Brock 2008]
- gene TR-I from roots, DNA and amino acid sequence determination and analysis, sequence comparisons and phylogenetic analysis and tree, recombinant functional overexpression of His6-tagged enzyme in Escherichia coli strain BL21(DE3); Withania somnifera [Kushwaha 2013b]
- gene TR1, enzyme overexpression via leaves transformation with Agrobacterium tumefaciens AGL0, quantitative PCR enzyme expression analysis; Solanum tuberosum [Kuester 2017]
- gene TR1, expression in Atropa belladonna root cultures, derived from transfected leaves using the transformation system via Agrobacterium rhizogenes strain 15834; Datura stramonium [Richter 2005]
- gene trI, DNA and amino acid sequence determination and analysis, expression as His-tagged enzyme in Escherichia coli strain BL21(DE3); Solanum dulcamara [Freydank 2008]
- gene TRI, DNA and amino acid sequence determination and analysis, sequence comparisons and phylogenetic analysis and tree, functional recombinant overexpression of His-tagged enzyme in Escherichia coli strain Rosetta; Brugmansia arborea [Qiang 2016]
- gene TRI, isolated from aerial tissue, DNA and amino acid sequence determination and analysis, sequence comparisons and phylogenetic analysis, overexpression of the His-tagged enzyme in Escherichia coli strain BL21 (DE3); Withania coagulans [Kushwaha 2013a]
- gene TRI, sequence comparisons; Dendrobium nobile [Cheng 2013]
- gene WcTR-I, from leaves, DNA and amino acid sequence determination and analysis, sequence comparisons, phylogenetic analysis and tree, recombinant expression of His6-tagged enzyme in Escherichia coli strain BL21(DE3); Withania coagulans [Kushwaha 2013a]
- quantitative real-time PCR enzyme expression analysis; Hyoscyamus muticus, Hyoscyamus senecionis [Dehghan 2017]
- sixteen different peptide segment exchanges with tropinone reductase II; Datura stramonium [Nakajima 1994]
- TRI, DNA and amino acid sequence determiation and analysis, phylogenetic analysis and tree, quantitative real-time PCR expression level analysis, recombinant epression in Escherichia coli strain Rosetta (DE3); Przewalskia tangutica [Wu 2019]
- TRI-transformed hairy root lines. Full-length fragment of TRI cDNA insert constructed into the pBI121 expression cassette in place of GUS gene. The vector pCAMBIA1304+ contains the TRI gene under control of CaMV35S promoter. Disarmed Agrobacterium tumefaciens strain C58C1 harboring both Agrobacterium rhizogenes Ri plasmid pRiA4 and pCAMBIA1304+, containing a single TRI gene, used for plant transformation; Anisodus acutangulus [Kai 2009]
- wild-type and recombinant enzymes from Atropa belladonna root cultures by ammonium sulfate fractionation; Atropa belladonna [Richter 2005]

Purification:
- partial; Datura stramonium [Koelen 1982]
- recombinant His-tagged enzyme from Escherichia coli strain BL21 (DE3) by nickel affinity chromatography; Withania coagulans [Kushwaha 2013a]
- recombinant His-tagged enzyme from Escherichia coli strain BL21(DE3) by nickel affinity chromatography; Solanum dulcamara [Freydank 2008]
- recombinant His-tagged enzyme from Escherichia coli strain Rosetta by nickel affinity chromatography; Brugmansia arborea [Qiang 2016]
- recombinant His6-tagged enzyme from Escherichia coli strain BL21(DE3) by affinity chromatography and gel filtration; Withania somnifera [Kushwaha 2013b]
- recombinant His6-tagged enzyme from Escherichia coli strain BL21(DE3) by nickel affinity chromatography; Withania coagulans [Kushwaha 2013a]
- recombinant His6-tagged enzyme from Escherichia coli strain BL21(DE3) by nickel affinity chromatography and gel filtration, followed by ultrafiltration; Dendrobium nobile [Chen 2013]
- wild-type and recombinant enzymes from Atropa belladonna root cultures by ammonium sulfate fractionation; Datura stramonium [Richter 2005]

Application:
- synthesis (co-expression of putrescine N-methyltransferase and tropinone reductase I genes in Anisodus acutangulus hairy roots significantly improves the yields of tropinone alkaloids and shows higher antioxidant activity than control); Anisodus acutangulus [Kai 2011]
- synthesis (transgenic hairy root lines expressing both tropinone reductase I and hyoscyamine-6beta-hydroxylase produce significantly higher levels of tropinone alkaloids compared with the control and single gene transformed lines, reaching up to 4.293 mg/g tropinone alkaloids. In addition, the content of anisodine is also greatly improved. The average content of anisodine in double transformed lines is 0.984 mg/g dry weight, about 18fold of control lines); Anisodus acutangulus [Kai 2012]
- synthesis enzyme PtTRI is a potential candidate for modifying the TAs biosynthetic pathway on TRI to obtain high yielding scopolamine medicinal plants; Przewalskia tangutica [Wu 2019]

References:
[Koelen 1982] Koelen, K.J.; Gross, G.G. Partial purification and properties of tropine dehydrogenase from root cultures of Datura stramonium (1982), J. Med. Plant Res., 44, 227-230.
[Nakajima 1994] Nakajima, K.; Hashimoto, T.; Yamada, Y. Opposite stereospecificity of two tropinone reductases is conferred by the substrate-binding sites (1994), J. Biol. Chem., 269, 11695-11698.
[Bartholomew 1995] Bartholomew, B.A.; Smith, M.J.; Long, M.T.; Darcy, P.J.; Trudgill P.W.; Hopper, K.J. Tropine dehydrogenase: purification, some properties and an evaluation of its role in the bacterial metabolism of tropine (1995), Biochem. J., 307, 603-608.
[Nakajima 1999] Nakajima, K.; Kato, H.; Oda, J.; Yamada, Y.; Hashimoto, T. Site-directed mutagenesis of putative substrate-binding residues reveals a mechanism controlling the different stereospecificities of two tropinone reductases (1999), J. Biol. Chem., 274, 16563-16568.
[Boswell 1999] Boswell, H.D.; Drไger, B.; McLauchlan W.R.; Portsteffen, A.; Robins D.J.; Robins R.J.; Walton, N.J. Specificities of the enzymes of N-alkyltropane biosynthesis in Brugmansia and Datura (1999), Phytochemistry, 52, 871-878.
[Hashimoto 1992] Hashimoto, T.; Nakajima, K.; Ongena, G.; Yamada, Y. Two tropinone reductases with distinct stereospecificities from cultured roots of Hyoscyamus niger (1992), Plant Physiol., 100, 836-845.
[Nakajima 1998] Nakajima, K.; Yamashita, A.; Akama, H.; Nakatsu, T.; Kato, H.; Hashimoto, T.; Oda, J.; Yamada, Y. Crystal structures of two tropinone reductases: Different reaction stereospecificities in the same protein fold (1998), Proc. Natl. Acad. Sci. USA, 95, 4876-4881.
[Rocha 2002] Rocha, P.; Stenzel, O.; Parr, A.; Walton, N.; Christou, P.; Drager, B.; Leech, M.J. Functional expression of tropinone reductase I (trI) and hyoscyamine-6beta-hydroxylase (h6h) from Hyoscyamus niger in Nicotiana tabacum (2002), Plant Sci., 162, 905-913.
[Richter 2005] Richter, U.; Rothe, G.; Fabian, A.K.; Rahfeld, B.; Drager, B. Overexpression of tropinone reductases alters alkaloid composition in Atropa belladonna root cultures (2005), J. Exp. Bot., 56, 645-652.
[Draeger 2006] Draeger, B. Tropinone reductases, enzymes at the branch point of tropane alkaloid metabolism (2006), Phytochemistry, 67, 327-337.
[Brock 2008] Brock, A.; Brandt, W.; Draeger, B. The functional divergence of short-chain dehydrogenases involved in tropinone reduction (2008), Plant J., 54, 388-401.
[Freydank 2008] Freydank, A.C.; Brandt, W.; Draeger, B. Protein structure modeling indicates hexahistidine-tag interference with enzyme activity (2008), Proteins, 72, 173-183.
[Kai 2009] Kai, G.; Li, L.; Jiang, Y.; Yan, X.; Zhang, Y.; Lu, X.; Liao, P.; Chen, J. Molecular cloning, characterization of two tropinone reductases in Anisodus acutangulus and enhancement of tropane alkaloids production in AaTRI-transformed hairy roots (2009), Biotechnol. Appl. Biochem., 54, :177-186.
[Kai 2011] Kai, G.; Yang, S.; Luo, X.; Zhou, W.; Fu, X.; Zhang, A.; Zhang, Y.; Xiao, J. Co-expression of AaPMT and AaTRI effectively enhances the yields of tropane alkaloids in Anisodus acutangulus hairy roots (2011), BMC Biotechnol., 11, 43.
[Kushwaha 2013a] Kushwaha, A.K.; Sangwan, N.S.; Tripathi, S.; Sangwan, R.S. Molecular cloning and catalytic characterization of a recombinant tropine biosynthetic tropinone reductase from Withania coagulans leaf (2013), Gene, 516, 238-247.
[Kai 2012] Kai, G.; Zhang, A.; Guo, Y.; Li, L.; Cui, L.; Luo, X.; Liu, C.; Xiao, J. Enhancing the production of tropane alkaloids in transgenic Anisodus acutangulus hairy root cultures by over-expressing tropinone reductase I and hyoscyamine-6beta-hydroxylase (2012), Mol. Biosyst., 8, 2883-2890.
[Dehghan 2013] Dehghan, E.; Shahriari Ahmadi, F.; Ghotbi Ravandi, E.; Reed, D.W.; Covello, P.S.; Bahrami, A.R. An atypical pattern of accumulation of scopolamine and other tropane alkaloids and expression of alkaloid pathway genes in Hyoscyamus senecionis (2013), Plant Physiol. Biochem., 70C, 188-194.
[Cheng 2013] Cheng, X.; Chen, W.; Zhou, Z.; Liu, J.; Wang, H. Functional characterization of a novel tropinone reductase-like gene in Dendrobium nobile Lindl (2013), J. Plant Physiol., 170, 958-964.
[Chen 2013] Chen, W.; Cheng, X.; Zhou, Z.; Liu, J.; Wang, H. Molecular cloning and characterization of a tropinone reductase from Dendrobium nobile Lindl (2013), Mol. Biol. Rep., 40, 1145-1154.
[Qiang 2016] Qiang, W.; Xia, K.; Zhang, Q.; Zeng, J.; Huang, Y.; Yang, C.; Chen, M.; Liu, X.; Lan, X.; Liao, Z. Functional characterisation of a tropine-forming reductase gene from Brugmansia arborea, a woody plant species producing tropane alkaloids (2016), Phytochemistry, 127, 12-22.
[Kuester 2017] Kuester, N.; Rosahl, S.; Draeger, B. Potato plants with genetically engineered tropane alkaloid precursors (2017), Planta, 245, 355-365.
[Kushwaha 2013b] Kushwaha, A.K.; Sangwan, N.S.; Trivedi, P.K.; Negi, A.S.; Misra, L.; Sangwan, R.S. Tropine forming tropinone reductase gene from Withania somnifera (Ashwagandha): biochemical characteristics of the recombinant enzyme and novel physiological overtones of tissue-wide gene expression patterns (2013), PLoS ONE, 8, e74777.
[Wu 2019] Wu, N.; Jian, D.; Xiang, M.; Chen, M.; Lan, X.; Liao, Z.; Liu, X. Biochemical characterization reveals the functional divergence of two tropinone reductases from Przewalskia tangutica (2019), Biotechnol. Appl. Biochem., 66, 597-606 .
[Zhao 2017] Zhao, K.; Zeng, J.; Zhao, T.; Zhang, H.; Qiu, F.; Yang, C.; Zeng, L.; Liu, X.; Chen, M.; Lan, X.; Liao, Z. Enhancing tropane alkaloid production based on the functional identification of tropine-forming reductase in Scopolia lurida, a tibetan medicinal plant (2017), Front. Plant Sci., 8, 1745 .
[Qiang 2019] Qiang, W.; Xia, K.; Zhao, X.; Fu, W.; Man, J.; Zhang, M. Cloning and enzymatic function characterization of a novel tropinone reductase I (DaTRI 2) in Datura arborea (2019), Yao Xue Xue Bao, 54, 574-581 .
[Dehghan 2017] Dehghan, E.; Reed, D.W.; Covello, P.S.; Hasanpour, Z.; Palazon, J.; Oksman-Caldentey, K.M.; Ahmadi, F.S. Genetically engineered hairy root cultures of Hyoscyamus senecionis and H. muticus ploidy as a promising parameter in the metabolic engineering of tropane alkaloids (2017), Plant Cell Rep., 36, 1615-1626 .